Organism: Homo sapiens
Source: UniProt tissue, tissue

Members (6):
- CDCP1, FAT4, MTA1, MUC12, PTGES2, TMEFF2

Category: Colorectal cancer